Pathway figure: Proposed mechanisms for mTOR signalling in the heart, mediated by A1‐ and B‐adrenoceptors
Paper: Adrenoceptor regulation of the mechanistic target of rapamycin in muscle and adipose tissue. Ling Yeong Chia, et al. Br J Pharmacol. 2019 Jul;176(14):2433-2448. PMC6592864, F2

Caption: Proposed mechanisms for mTOR signalling in the heart, mediated by α1‐ and β‐adrenoceptors. Activation of α1‐adrenoceptors (α1‐AR) results in increased levels of cytosolic Ca2+ through a classical pathway involving Gαq/11, PLC, phosphatidylinositol bisphosphate (PIP2), and inositol trisphosphate (IP3). Release of intracellular Ca2+ activates CaMKK and AMPK pathways. α1‐Adrenoceptors also activate mTORC2 via unknown mechanisms. AMPK and mTORC2 both play significant roles in GLUT4 translocation to the plasma membrane, resulting in increased glucose uptake. α1‐Adrenoceptors promote mTORC1 activation via diacyl glycerol (DAG), PKCδ, and Erk1/2, leading to increased activation of S6rp and 4EBP1, which promote protein translation. β1‐ and β2‐adrenoceptors (β1‐ AR, β2‐AR) both couple to Gαs, whereas β2‐adrenoceptors switch coupling to Gαi/o in pathological states such as heart failure. Overstimulation of β1‐adrenoceptors increases Ca2+ mobilization and mTORC1 activation leading to increased protein synthesis and inhibition of autophagy, resulting in apoptosis, fibrosis, and hypertrophy. In the later stages of heart failure, GRK2 overexpression results in adrenoceptor phosphorylation and interaction with β‐arrestin, thereby promoting receptor internalization. Activation of the β2‐adrenoceptor–Gαi/opathway inhibits cAMP production and counteracts the pro‐apoptotic effects of excessive β1‐ adrenoceptor stimulation. The β2‐adrenoceptors stimulate glucose uptake through mTORC2‐Akt activation
